UDP-2-acetamido-2,6-dideoxy-beta-L-talose (cpd31335) in ModelSEED biochemistry

formula C17H25N3O16P2, charge -2, mass 591.0867; SMILES CC(=O)N[C@H]1[C@@H](OP(=O)([O-])OP(=O)([O-])OC[C@H]2O[C@@H](n3ccc(=O)[nH]c3=O)[C@H](O)[C@@H]2O)O[C@@H](C)[C@@H](O)[C@H]1O; InChIKey INJACODUUNZJCO-GOGQOHCTSA-L

Synonyms: UDP-L-PneNAc(2-); UDP-N-acetyl-6-deoxy-beta-L-talosamine(2-); UDP-N-acetyl-beta-L-pneumosamine; uridine 5'-[3-(2-acetamido-2,6-deoxy-beta-L-talopyranosyl) diphosphate]

KEGG C20768; MetaCyc CPD-15643; ChEBI 62372

Formed in:
- NADH + H+ + UDP-2-acetamido-2,6-dideoxy-beta-L-arabino-hexos-4-ulose <=> NAD + UDP-2-acetamido-2,6-dideoxy-beta-L-talose (rxn51119)
Consumed in:
- NADP + UDP-2-acetamido-2,6-dideoxy-beta-L-talose <=> NADPH + H+ + UDP-2-acetamido-2,6-dideoxy-beta-L-arabino-hexos-4-ulose (rxn40409, EC 1.1.1.367)
- UDP-2-acetamido-2,6-dideoxy-beta-L-talose <=> UDP-N-acetyl-beta-L-fucosamine (rxn40418, EC 5.1.3.28)
- NAD-P-OR-NOP + UDP-2-acetamido-2,6-dideoxy-beta-L-talose <=> H+ + UDP-2-acetamido-2,6-dideoxy-beta-L-arabino-hexos-4-ulose + NADH-P-OR-NOP (rxn42800, EC 1.1.1.367)
- NAD-P-OR-NOP + UDP-2-acetamido-2,6-dideoxy-beta-L-talose <=> H+ + NADH-P-OR-NOP + UDP-2-acetamido-2,6-dideoxy-beta-L-lyxo-4-hexulose (rxn44590)